Model depicting that the CmtR-ESX3-Zn2+signaling pathway triggered by oxidative stress contributes to the survival of M
A novel stress-inducible CmtR-ESX3-Zn2+ regulatory pathway essential for survival of Mycobacterium bovis under oxidative stress. Xiaohui Li, et al. J Biol Chem. 2020 Dec 11;295(50):17083-17099. PMC7863910, Figure 8

A model depicting that the CmtR-ESX3-Zn2+signaling pathway triggered by oxidative stress contributes to the survival of M. bovis in the host. Upon sensing an oxidative stress signal, CmtR expression is induced significantly, and it targets the negative regulator Zur to de-repress its inhibition on the expression of esxG and esxH, which triggers the accumulation of Zn2+ in the cytoplasm of M. bovis. Zn2+ subsequently activates antioxidant enzymes for combating oxidative stress in the host cell. Conversely, Zn2+ can de-repress the self-inhibition of cmtR, and further trigger the antioxidant regulatory signaling pathway.

Text mining of the figure suggests these Homo sapiens genes: MB
